Relations of Homo sapiens IP6K2 in Comparative Toxicogenomics Database, through Pathway Commons
Pathway Commons computed the links between genes from records about chemicals. Many just mean that two genes share a chemical or a treatment in the cited papers.

IP6K2 has its expression controlled by PIK3CA [PMID 20453058].
IP6K2 is affected by (+)-catechin [PMID 24763279]; (-)-epigallocatechin 3-gallate [PMID 22079256]; 17beta-estradiol [PMID 22574217, 23019147, 25575267, 31614463, 32145629]; 2,3,7,8-tetrachlorodibenzodioxine [PMID 22574217]; 2-methylcholine [PMID 21179406]; 4,4'-sulfonyldiphenol [PMID 31601247]; Arsenic [PMID 25304211, 31739468]; Enterolactone [PMID 19167446]; FREE Fe [PMID 31739468]; Iron [PMID 31739468]; N(alpha)-methyl-L-tryptophan [PMID 31054353]; Silver [PMID 26014281]; Zinc deficiency [PMID 18593933]; acrylamide [PMID 32763439]; aflatoxin B1 [PMID 27153756]; aristolochic acid A [PMID 33212167]; benzo[a]pyrene diol epoxide I [PMID 19150397]; bisphenol A [PMID 21786754, 30903817]; cobalt dichloride [PMID 19320972]; copper(II) sulfate [PMID 19549813]; coumestrol [PMID 19167446]; cyclosporin A [PMID 27989131]; ethyl methanesulfonate [PMID 23649840]; formaldehyde [PMID 23649840]; gallic acid [PMID 34408198].
IP6K2 is affected by methyl methanesulfonate [PMID 23649840]; potassium chromate [PMID 22079256]; quercetin [PMID 21632981]; silicon dioxide [PMID 25351596]; urethane [PMID 28818685]; valproic acid [PMID 23179753, 25979313, 28001369, 29154799].